Social status regulates the hepatic miRNAome in rainbow trout: Implications for posttranscriptional regulation of metabolic pathways
Social status regulates the hepatic miRNAome in rainbow trout: Implications for posttranscriptional regulation of metabolic pathways. Daniel J. Kostyniuk, et al. PLoS One. 2019;14(6):e0217978. PMC6563994, F6

Pathways were constructed in Pathway Studio. Each target in the pathway is predicted to be regulated by a hepatic miRNA that is differentially regulated between SS and SD rainbow trout.

Automatic matches of the figure's words to Homo sapiens gene names (unchecked): TAC4, KCNA4, ENO2, GPI, HK1, BPGM, PGK1, ENO1, GAPDH, TPI1, CPEB4, PFKM, RRP8, PFKP, MYH6, PDHA1, ATF4, PKM, PCK1, LDHC, PIGC, MPC1, HADHA, PC
